# HEMK2
Organism: Homo sapiens
Identifier: Q9Y5N5
Protein name: Methyltransferase HEMK2

Regulation collected from pathway and interaction resources:
Binding partners, no direction known: TRMT112 [HINT, IntAct, SPIKE; PMID 18539146, 25851604, 31061526, 31636962, 34948388]

Intercellular roles and location: intracellular